MNXR174964: oligopeptide-transporting ATPase

Reaction: H(+) [side 1] + gamma-L-glutamyl-L-cysteinyl-beta-alanine [side 1] + ADP [side 1] + phosphate [side 1] = ATP [side 1] + gamma-L-glutamyl-L-cysteinyl-beta-alanine [side 2] + H2O [side 1]
Mass and charge balanced. Transport between compartments.
EC numbers: 3.6.3.23 (Transferred entry: 7.4.2.6)

The same reaction in each source database:
- ModelSEED rxn18652 (oligopeptide-transporting ATPase; 3.6.3.23-RXN.ce.metaexp.CPD-211_CPD-211; ATP phosphohydrolase (oligopeptide-importing); oligopeptide permease): H2O [inside] + ATP [inside] + gamma-L-Glutamyl-L-cysteinyl-beta-alanine [outside] = ADP [inside] + Phosphate [inside] + H+ [inside] + gamma-L-Glutamyl-L-cysteinyl-beta-alanine [inside]
